EC 2.4.1.347: alpha,alpha-trehalose-phosphate synthase (ADP-forming) (BRENDA)
Synonyms: adenosine-5'-diphosphoglucose-dependent trehalose synthase, ADP-glucose-glucose-phosphate glucosyltransferase, ADPG-dependent trehalose synthase, OtsA, TPS, Tre-6P Sase
MetaCyc pathways: glycogen biosynthesis III (from alpha-maltose 1-phosphate); trehalose biosynthesis II

Protein in Mycobacterium tuberculosis: recombinant enzyme [Pan 2002a]; studied in [Asencion Diez 2015]; otsA (P9WN11) [Pan 2002b]
Natural substrates and products in Mycobacterium tuberculosis: GDP-glucose + glucose 6-phosphate -> GDP + alpha,alpha-trehalose 6-phosphate (responsible for synthesis of trehalose phosphate) [Pan 2002a]; ADP-alpha-D-glucose + D-glucose 6-phosphate -> ADP + alpha,alpha-trehalose 6-phosphate [Asencion Diez 2015]
Substrates and products in Mycobacterium tuberculosis: ADP-alpha-D-glucose + D-glucose 6-phosphate -> ADP + alpha,alpha-trehalose 6-phosphate [Pan 2002a]; CDP-glucose + glucose 6-phosphate -> CDP + alpha,alpha-trehalose 6-phosphate [Pan 2002a]; GDP-glucose + glucose 6-phosphate -> GDP + alpha,alpha-trehalose 6-phosphate [Pan 2002a]; TDP-glucose + glucose 6-phosphate -> TDP + alpha,alpha-trehalose 6-phosphate [Pan 2002a]; UDP-alpha-D-glucose + D-glucose 6-phosphate -> UDP + alpha,alpha-trehalose 6-phosphate [Pan 2002a, Pan 2002b]; UDP-alpha-D-glucose + D-glucose 6-phosphate -> UDP + alpha,alpha-trehalose 6-phosphate (the enzyme exhibits less activity with UDP-alpha-D-glucose compared to ADP-alpha-D-glucose) [Asencion Diez 2015]; ADP-alpha-D-glucose + D-glucose 6-phosphate -> ADP + alpha,alpha-trehalose 6-phosphate (ADP-alpha-D-glucose is the best substrate) [Pan 2002b]; CDP-alpha-D-glucose + D-glucose 6-phosphate -> CDP + alpha,alpha-trehalose 6-phosphate [Pan 2002b]; GDP-alpha-D-glucose + D-glucose 6-phosphate -> GDP + alpha,alpha-trehalose 6-phosphate (second best substrate) [Pan 2002b]; TDP-alpha-D-glucose + D-glucose 6-phosphate -> TDP + alpha,alpha-trehalose 6-phosphate (TDP-alpha-D-glucose is the weakest substrate) [Pan 2002b]
Metals and ions in Mycobacterium tuberculosis: Mn2+ (enzyme activity is increased about 2fold by 10 mM Mn2+) [Pan 2002b]
Activators (+) in Mycobacterium tuberculosis: Mn2+ (at 10 mM activity increases 2fold) [Pan 2002a]; fructose-6-phosphate (the activity of the enzyme is increased up to 2fold by fructose-6-phosphate) [Asencion Diez 2015]
KM in Mycobacterium tuberculosis: 4-7 mM for glucose-6-phosphate [Pan 2002a]; 16 mM for GDP-glucose [Pan 2002a]; 18 mM for UDP-glucose [Pan 2002a]; 4 mM for D-glucose 6-phosphate (with GDP-alpha-D-glucose as cosubstrate, at pH 8.0 and 37°C) [Pan 2002b]; 7 mM for D-glucose 6-phosphate (with UDP-alpha-D-glucose as cosubstrate, at pH 8.0 and 37°C) [Pan 2002b]; 16 mM for GDP-alpha-D-glucose (at pH 8.0 and 37°C) [Pan 2002b]; 18 mM for UDP-alpha-D-glucose (at pH 8.0 and 37°C) [Pan 2002b]
Subunits in Mycobacterium tuberculosis: tetramer (4 * 58000, SDS-PAGE, recombinant enzyme) [Pan 2002a]; x * 58000, SDS-PAGE [Pan 2002b]
Molecular weight in Mycobacterium tuberculosis: 58000 Da (4 * 58000, SDS-PAGE, recombinant enzyme) [Pan 2002a]; 220000 Da (gel filtration, recombinant enzyme) [Pan 2002a]
Cloning in Mycobacterium tuberculosis: expressed in Escherichia coli BL21(DE3) cells [Asencion Diez 2015, Pan 2002b]
Purification in Mycobacterium tuberculosis: recombinant enzyme [Pan 2002a]; HisTrap column chromatography [Asencion Diez 2015]; Ni-NTA His-binding resin column chromatography [Pan 2002b]
Names used in Mycobacterium tuberculosis: OtsA [Asencion Diez 2015, Pan 2002b]; Tre-6P Sase [Asencion Diez 2015]; TPS [Pan 2002b]

Protein in Propionibacterium freudenreichii: studied in [Cardoso 2007]
Natural substrates and products in Propionibacterium freudenreichii: the trehalose-6-phosphate synthase/phosphatase (OtsA-OtsB) pathway plays an important role in the synthesis of trehalose in response to stress [Cardoso 2007]
Substrates and products in Propionibacterium freudenreichii: ADP-alpha-D-glucose + D-glucose 6-phosphate -> ADP + alpha,alpha-trehalose 6-phosphate (in crude extracts of Propionibacterium freudenreichii, OtsA is specific for ADP-glucose, in contrast to the pure recombinant OtsA, which uses UDP-glucose, GDP-glucose and TDP-glucose, in addition to ADP-glucose. The substrate specificity of OtsA in cell extracts is lost during purification, and the recombinant OtsA becomes specific to ADP-glucose upon incubation with a dialysed cell extract) [Cardoso 2007]; GDP-alpha-D-glucose + D-glucose 6-phosphate -> GDP + alpha,alpha-trehalose 6-phosphate (in crude extracts of Propionibacterium freudenreichii, OtsA is specific for ADP-glucose, in contrast to the pure recombinant OtsA, which uses UDP-glucose, GDP-glucose and TDP-glucose, in addition to ADP-glucose. The substrate specificity of OtsA in cell extracts is lost during purification, and the recombinant OtsA becomes specific to ADP-glucose upon incubation with a dialysed cell extract) [Cardoso 2007]; TDP-alpha-D-glucose + D-glucose 6-phosphate -> TDP + alpha,alpha-trehalose 6-phosphate (in crude extracts of Propionibacterium freudenreichii, OtsA is specific for ADP-glucose, in contrast to the pure recombinant OtsA, which uses UDP-glucose, GDP-glucose and TDP-glucose, in addition to ADP-glucose. The substrate specificity of OtsA in cell extracts is lost during purification, and the recombinant OtsA becomes specific to ADP-glucose upon incubation with a dialysed cell extract) [Cardoso 2007]; UDP-alpha-D-glucose + D-glucose 6-phosphate -> UDP + alpha,alpha-trehalose 6-phosphate (in crude extracts of Propionibacterium freudenreichii, OtsA is specific for ADP-glucose, in contrast to the pure recombinant OtsA, which uses UDP-glucose, GDP-glucose and TDP-glucose, in addition to ADP-glucose. The substrate specificity of OtsA in cell extracts is lost during purification, and the recombinant OtsA becomes specific to ADP-glucose upon incubation with a dialysed cell extract) [Cardoso 2007]
Metals and ions in Propionibacterium freudenreichii: KCl (upon an increase in the KCl concentration from 0 to 100 mM, the OtsA activity decreases by more than 40%, whereas it is not significantly affected when UDP or GDP-glucose is used as the substrate) [Cardoso 2007]; Mg2+ (10 mM, required for maximal activity) [Cardoso 2007]; NaCl (an increase in the concentration of NaCl from 0 to 100 mM leads to a decrease in the OtsA activity by more than 35% when ADP-glucose or TDP-glucose is the substrate. When UDP-glucose or GDP-glucose is used as substrate, the OtsA activity is increased by 10-30%) [Cardoso 2007]
Activators (+) in Propionibacterium freudenreichii: heparin (activates) [Cardoso 2007]
Inhibitors (-) in Propionibacterium freudenreichii: Cu2+ [Cardoso 2007]; NaCl (an increase in the concentration of NaCl from 0 to 100 mM leads to a decrease in the OtsA activity by more than 35% when ADP-glucose or TDP-glucose is the substrate. When UDP-glucose or GDP-glucose is used as substrate, the OtsA activity is increased by 10-30%) [Cardoso 2007]
KM in Propionibacterium freudenreichii: 0.3 mM for UDP-glucose (37°C, pH 5.5) [Cardoso 2007]; 0.4 mM for GDP-glucose (37°C, pH 5.5) [Cardoso 2007]; 0.6 mM for ADP-glucose (37°C, pH 5.5) [Cardoso 2007]; 2 mM for TDP-glucose (37°C, pH 5.5) [Cardoso 2007]; 3 mM for D-glucose 6-phosphate (37°C, pH 5.5, cosubstrate: UDP-glucose) [Cardoso 2007]; 4.2 mM for D-glucose 6-phosphate (37°C, pH 5.5, cosubstrate: ADP-glucose) [Cardoso 2007]; 5.3 mM for D-glucose 6-phosphate (37°C, pH 5.5, cosubstrate: TDP-glucose) [Cardoso 2007]; 7.1 mM for D-glucose 6-phosphate (37°C, pH 5.5, cosubstrate: GDP-glucose) [Cardoso 2007]
pH optimum in Propionibacterium freudenreichii: 5.3 (activity with ADP-glucose, UDP-glucose and TDP-glucose) [Cardoso 2007]; 5.5 (activitry with GDP-glucose) [Cardoso 2007]
pH range in Propionibacterium freudenreichii: 5-6 (pH 5.0: about 85% of maximal activity, pH 6.0: about 50% of maximal activity) [Cardoso 2007]
Temperature optimum in Propionibacterium freudenreichii: 45 °C [Cardoso 2007]
Cloning in Propionibacterium freudenreichii: expression in Escherichia coli [Cardoso 2007]
Names used in Propionibacterium freudenreichii: OtsA [Cardoso 2007]

Protein in Rubrobacter xylanophilus: tps (B8R7Q2) [Nobre 2008]
Substrates and products in Rubrobacter xylanophilus: GDP-alpha-D-glucose + D-glucose 6-phosphate -> GDP + alpha,alpha-trehalose 6-phosphate (GDP-glucose is the preferred glycosyl-donor) [Nobre 2008]
Metals and ions in Rubrobacter xylanophilus: Mg2+ (stimulation, maximum activity at 2 mM. In absence of Mg2+, 36% of maximum activity) [Nobre 2008]
KM in Rubrobacter xylanophilus: 0.7 mM for GDP-glucose (37°C) [Nobre 2008]; 2.9 mM for D-glucose 6-phosphate (37°C) [Nobre 2008]
Subunits in Rubrobacter xylanophilus: x * 53900, calculated [Nobre 2008]
Molecular weight in Rubrobacter xylanophilus: 53900 Da (x * 53900, calculated) [Nobre 2008]
pH optimum in Rubrobacter xylanophilus: 7 [Nobre 2008]
Temperature optimum in Rubrobacter xylanophilus: 60 °C [Nobre 2008]
Thermal stability in Rubrobacter xylanophilus: 60 °C (half-life 1.7 h) [Nobre 2008]; 70 °C (half-life 0.7 h) [Nobre 2008]

Protein in Mycobacterium tuberculosis H37Rv: studied in [Asencion Diez 2015]; otsA (P9WN11) [Pan 2002b]
Natural substrates and products in Mycobacterium tuberculosis H37Rv: ADP-alpha-D-glucose + D-glucose 6-phosphate -> ADP + alpha,alpha-trehalose 6-phosphate [Asencion Diez 2015]
Substrates and products in Mycobacterium tuberculosis H37Rv: UDP-alpha-D-glucose + D-glucose 6-phosphate -> UDP + alpha,alpha-trehalose 6-phosphate (the enzyme exhibits less activity with UDP-alpha-D-glucose compared to ADP-alpha-D-glucose) [Asencion Diez 2015]; ADP-alpha-D-glucose + D-glucose 6-phosphate -> ADP + alpha,alpha-trehalose 6-phosphate (ADP-alpha-D-glucose is the best substrate) [Pan 2002b]; CDP-alpha-D-glucose + D-glucose 6-phosphate -> CDP + alpha,alpha-trehalose 6-phosphate [Pan 2002b]; GDP-alpha-D-glucose + D-glucose 6-phosphate -> GDP + alpha,alpha-trehalose 6-phosphate (second best substrate) [Pan 2002b]; TDP-alpha-D-glucose + D-glucose 6-phosphate -> TDP + alpha,alpha-trehalose 6-phosphate (TDP-alpha-D-glucose is the weakest substrate) [Pan 2002b]; UDP-alpha-D-glucose + D-glucose 6-phosphate -> UDP + alpha,alpha-trehalose 6-phosphate [Pan 2002b]

Protein in Saccharomyces cerevisiae: studied in [Ferreira 1997]
Natural substrates and products in Saccharomyces cerevisiae: ADP-alpha-D-glucose + D-glucose 6-phosphate -> ADP + alpha,alpha-trehalose 6-phosphate [Ferreira 1997]
Function in Saccharomyces cerevisiae: metabolism (the enzyme is responsible for maltose-induced trehalose accumulation probably by forming a complex with a specific trehalose-6-phosphatase activity) [Ferreira 1997]
Names used in Saccharomyces cerevisiae: adenosine-5'-diphosphoglucose-dependent trehalose synthase [Ferreira 1997]; ADPG-dependent trehalose synthase [Ferreira 1997]

References:
[Pan 2002a] Pan, Y.T.; Carroll, J.D.; Elbein, A.D. Trehalose-phosphate synthase of Mycobacterium tuberculosis. Cloning, expression and properties of the recombinant enzyme (2002), Eur. J. Biochem., 269, 6091-6100.
[Cardoso 2007] Cardoso, F.S.; Castro, R.F.; Borges, N.; Santos, H. Biochemical and genetic characterization of the pathways for trehalose metabolism in Propionibacterium freudenreichii, and their role in stress response (2007), Microbiology, 153, 270-280.
[Nobre 2008] Nobre, A.; Alarico, S.; Fernandes, C.; Empadinhas, N.; da Costa, M.S. A unique combination of genetic systems for the synthesis of trehalose in Rubrobacter xylanophilus: properties of a rare actinobacterial TreT (2008), J. Bacteriol., 190, 7939-7946.
[Ferreira 1997] Ferreira, J.; Thevelein, J.; Hohmann, S.; Paschoalin, V.; Trugo, L.; Panek, A. Trehalose accumulation in mutants of Saccharomyces cerevisiae deleted in the UDPG-dependent trehalose synthase-phosphatase complex (1997), Biochim. Biophys. Acta, 1335, 40-50 .
[Asencion Diez 2015] Asencion Diez, M.; Demonte, A.; Syson, K.; Arias, D.; Gorelik, A.; Guerrero, S.; Bornemann, S.; Iglesias, A. Allosteric regulation of the partitioning of glucose-1-phosphate between glycogen and trehalose biosynthesis in Mycobacterium tuberculosis (2015), Biochim. Biophys. Acta, 1850, 13-21 .
[Pan 2002b] Pan, Y.; Carroll, J.; Elbein, A. Trehalose-phosphate synthase of Mycobacterium tuberculosis Cloning, expression and properties of the recombinant enzyme (2002), Eur. J. Biochem., 269, 6091-6100 .